Caption: Schematic model for regulation of primordial follicle activation via the PI3K signaling pathway. Cisplatin induces activation of the PI3K/AKT/GSK/FOXO3a pathway via a phosphorylation cascade leading to activation of dormant primordial follicles. However, melatonin suppresses cisplatin-induced activation by inducing PTEN activity and inhibiting FOXO3a phosphorylation, thereby resulting in the expression of p27Kip1, CDK inhibitor, during chemotherapy. Black arrow: activation; red T bar: suppression; dotted line T bar: possible inhibition; red arrow: inactivation; blue arrow: transcription.
Paper: Melatonin and Fertoprotective Adjuvants: Prevention against Premature Ovarian Failure during Chemotherapy. Hoon Jang, et al. Int J Mol Sci. 2017 Jun;18(6):1221. PMC5486044, Figure 2
Pathway figure: Schematic model for regulation of primordial follicle activation via the PI3K signaling pathway
